U 69593
Homo sapiens, Comparative Toxicogenomics Database, MeSH C045444

U 69593 binds to protein:
- OPRK1 (PMID 21866885)

Interactions in context:
- Buprenorphine inhibits the reaction [U 69593 binds to OPRK1 protein] (PMID 21866885)
- U 69593 binds to and results in increased activity of OPRK1 protein (PMID 21958337)
